Reaction: Heliocide H1 (MNXM18317) = (E)-beta-ocimene (MNXM733891) + hemigossypolone (MNXM738948)
Not balanced or not checked.
Compounds:
- Heliocide H1 (MNXM18317; chebi:176025), C25H30O5, charge 0, SMILES CC(C)=CCC1C(C)=CCC2(C)C(=O)C3=C(C(=O)C12)C(C=O)=C(O)C(O)=C3C(C)C
- (E)-beta-ocimene (MNXM733891; chebi:64280), C10H16, charge 0, SMILES C=C/C(C)=C/CC=C(C)C
- hemigossypolone (MNXM738948; metacycM:CPD-9749), C15H15O5, charge -1, SMILES CC(C)C1=C2C(=O)C(C)CC(=O)C2=C(C=O)C([O-])=C1O

The same reaction in each source database:
- ModelSEED: beta-Ocimene + hemigossypolone = 2 H+ + HH1

Names: RXN-9179.c

Source identifiers: ModelSEED rxn25423
MetaNetX MNXR177437
